pigmentation enabled by tyr Drer
Organism: Danio rerio
Type: Gene Ontology causal activity model

Activities:
1. activity of tyr [mutant phenotype: PMID 33602923]
   is causally upstream of or within pigmentation [mutant phenotype: PMID 33602923]

Gene products: tyr